YEATS2: pathway-derived functional interactions
Reactome functional interaction network. Organism: Homo sapiens.

- YEATS2 is functionally linked, without direction, to [same complex, shared input] DR1, KAT14, KAT2A, KAT2B, MBIP, SGF29, TADA2A, TADA3, WDR5, ZZZ3.